Pathway: glycogen degradation
Organism: Salmonella dublin (strain CT_02021853)

Class: Glycan degradation

Member: Glycogen debranching enzyme, gene glgX (SeD_A3907), UniProt B5FKF6, EC 3.2.1.196
  Hydrolysis of (1->6)-alpha-D-glucosidic linkages to branches with degrees of polymerization of three or four glucose residues in limit dextrin.
  Evidence for the pathway: by sequence model
